Organism: Burkholderia pseudomallei (strain 1106a)

Sub-pathway: (R)-pantoate from 3-methyl-2-oxobutanoate
Step 1 of 2: 3-methyl-2-oxobutanoate hydroxymethyltransferase, gene panB (BURPS1106A_3307), UniProt A3NYX3, EC 2.1.2.11
  (6R)-5,10-methylene-5,6,7,8-tetrahydrofolate + 3-methyl-2-oxobutanoate + H2O = 2-dehydropantoate + (6S)-5,6,7,8-tetrahydrofolate [RHEA:11824]
  Cofactors: Mg(2+)
  Location: Cytoplasm
  Evidence for the pathway: by sequence model

Sub-pathway: beta-alanine from L-aspartate
Step 1 of 1: Aspartate 1-decarboxylase, gene panD (BURPS1106A_1048), UniProt A3NSK7, EC 4.1.1.11
  L-aspartate + H(+) = beta-alanine + CO2 [RHEA:19497]
  Cofactors: pyruvate
  Location: Cytoplasm
  Function: Catalyzes the pyruvoyl-dependent decarboxylation of aspartate to produce beta-alanine.
  Evidence for the pathway: by sequence model

Sub-pathway: (R)-pantothenate from (R)-pantoate and beta-alanine
Step 1 of 1: Pantothenate synthetase, gene panC (BURPS1106A_1049), UniProt A3NSK8, EC 6.3.2.1
  (R)-pantoate + beta-alanine + ATP = (R)-pantothenate + AMP + diphosphate + H(+) [RHEA:10912]
  Location: Cytoplasm
  Evidence for the pathway: by sequence model

Pathway: (R)-pantothenate biosynthesis (cofactor biosynthesis) in Burkholderia pseudomallei (strain 1106a).
